MNXR163680: thiosulfate:[SoxY protein]-L-cysteine thiosufotransferase

Reaction: [SoxY protein]-L-cysteine + thiosulfate + 2 Ferricytochrome c = an S-sulfosulfanyl-L-cysteine residue + 2 Ferrocytochrome c
Not balanced or not checked.
Compounds:
- [SoxY protein]-L-cysteine (MNXM1089639; keggC:C21972), C4H6N2O2S*2, charge 0, SMILES [*]NC(=O)[C@H](CS)NC([*])=O
- thiosulfate (MNXM1094289; chebi:33542), HO3S2, charge -1, SMILES [H]SS(=O)(=O)[O-]
- Ferricytochrome c (MNXM731952; keggC:C00125), C42H44FeN8O8S2*4, charge 1, SMILES [*]NC(=O)[C@H](CSC(C)C1=C(C)/C2=C/C3=C(C(C)SC[C@H](NC([*])=O)C(=O)N[*])C(C)=C4/C=C5\N=C(/C=C6C(/CCC(=O)O)=C(C)/C(=C/C1=N2)N/6[Fe+]N43)C(CCC(=O)O)=C5C)NC([*])=O
- an S-sulfosulfanyl-L-cysteine residue (MNXM147963; chebi:139321), C3H4NO4S3*2, charge -1, SMILES [*]N[C@@H](CSSS(=O)(=O)[O-])C([*])=O
- Ferrocytochrome c (MNXM731957; keggC:C00126), C42H44FeN8O8S2*4, charge 0, SMILES [*]NC(=O)[C@H](CSC(C)C1=C(C)/C2=C/C3=C(C(C)SC[C@H](NC([*])=O)C(=O)N[*])C(C)=C4/C=C5\N=C(/C=C6C(/CCC(=O)O)=C(C)/C(=C/C1=N2)N/6[Fe]N43)C(CCC(=O)O)=C5C)NC([*])=O
EC numbers: 2.8.5.2 (L-cysteine S-thiosulfotransferase)

The same reaction in each source database:
- KEGG R12163 (thiosulfate:[SoxY protein]-L-cysteine thiosufotransferase): [SoxY protein]-L-cysteine + Thiosulfate + 2 Ferricytochrome c <=> [SoxY protein]-S-sulfosulfanyl-L-cysteine + 2 Ferrocytochrome c + 2 H+
